Curated chemical-gene interactions, Comparative Toxicogenomics Database (part 10 of 20)
Organism: Homo sapiens

- the compound promotes the reaction [RORA protein binds to LIN37 gene] (PMID 28238834)
- the compound promotes the reaction [RORA protein binds to LIN7B gene] (PMID 28238834)
- the compound promotes the reaction [RORA protein binds to LINC00052 gene] (PMID 28238834)
- the compound promotes the reaction [RORA protein binds to LINC00312 gene] (PMID 28238834)
- the compound promotes the reaction [RORA protein binds to LINC00652 gene] (PMID 28238834)
- the compound promotes the reaction [RORA protein binds to LINC02912 gene] (PMID 28238834)
- the compound promotes the reaction [RORA protein binds to LINGO2 gene] (PMID 28238834)
- the compound promotes the reaction [RORA protein binds to LINGO4 gene] (PMID 28238834)
- the compound promotes the reaction [RORA protein binds to LINS1 gene] (PMID 28238834)
- the compound promotes the reaction [RORA protein binds to LIPH gene] (PMID 28238834)
- the compound promotes the reaction [RORA protein binds to LIPM gene] (PMID 28238834)
- the compound promotes the reaction [RORA protein binds to LIX1 gene] (PMID 28238834)
- the compound promotes the reaction [RORA protein binds to LIX1L gene] (PMID 28238834)
- the compound promotes the reaction [RORA protein binds to LLGL2 gene] (PMID 28238834)
- the compound promotes the reaction [RORA protein binds to LMAN2L gene] (PMID 28238834)
- the compound promotes the reaction [RORA protein binds to LMF2 gene] (PMID 28238834)
- the compound promotes the reaction [RORA protein binds to LMNA gene] (PMID 28238834)
- the compound promotes the reaction [RORA protein binds to LMO2 gene] (PMID 28238834)
- the compound promotes the reaction [RORA protein binds to LMO4 gene] (PMID 28238834)
- the compound promotes the reaction [RORA protein binds to LMOD1 gene] (PMID 28238834)
- the compound promotes the reaction [RORA protein binds to LMOD3 gene] (PMID 28238834)
- the compound promotes the reaction [RORA protein binds to LMTK3 gene] (PMID 28238834)
- the compound promotes the reaction [RORA protein binds to LMX1A gene] (PMID 28238834)
- the compound promotes the reaction [RORA protein binds to LNK gene] (PMID 28238834)
- the compound promotes the reaction [RORA protein binds to LNPEP gene] (PMID 28238834)
- the compound promotes the reaction [RORA protein binds to LNX1 gene] (PMID 28238834)
- the compound promotes the reaction [RORA protein binds to LNX2 gene] (PMID 28238834)
- the compound promotes the reaction [RORA protein binds to LONRF1 gene] (PMID 28238834)
- the compound promotes the reaction [RORA protein binds to LONRF2 gene] (PMID 28238834)
- the compound promotes the reaction [RORA protein binds to LONRF3 gene] (PMID 28238834)
- the compound promotes the reaction [RORA protein binds to LORICRIN gene] (PMID 28238834)
- the compound promotes the reaction [RORA protein binds to LOXHD1 gene] (PMID 28238834)
- the compound promotes the reaction [RORA protein binds to LOXL1 gene] (PMID 28238834)
- the compound promotes the reaction [RORA protein binds to LOXL3 gene] (PMID 28238834)
- the compound promotes the reaction [RORA protein binds to LOXL4 gene] (PMID 28238834)
- the compound promotes the reaction [RORA protein binds to LPA gene] (PMID 28238834)
- the compound promotes the reaction [RORA protein binds to LPAR3 gene] (PMID 28238834)
- the compound promotes the reaction [RORA protein binds to LPAR4 gene] (PMID 28238834)
- the compound promotes the reaction [RORA protein binds to LPCAT1 gene] (PMID 28238834)
- the compound promotes the reaction [RORA protein binds to LPCAT3 gene] (PMID 28238834)
- the compound promotes the reaction [RORA protein binds to LPGAT1 gene] (PMID 28238834)
- the compound promotes the reaction [RORA protein binds to LPHN3 gene] (PMID 28238834)
- the compound promotes the reaction [RORA protein binds to LPIN3 gene] (PMID 28238834)
- the compound promotes the reaction [RORA protein binds to LPO gene] (PMID 28238834)
- the compound promotes the reaction [RORA protein binds to LPP gene] (PMID 28238834)
- the compound promotes the reaction [RORA protein binds to LRAT gene] (PMID 28238834)
- the compound promotes the reaction [RORA protein binds to LRCH2 gene] (PMID 28238834)
- the compound promotes the reaction [RORA protein binds to LRFN2 gene] (PMID 28238834)
- the compound promotes the reaction [RORA protein binds to LRFN3 gene] (PMID 28238834)
- the compound promotes the reaction [RORA protein binds to LRIG1 gene] (PMID 28238834)
- the compound promotes the reaction [RORA protein binds to LRIT1 gene] (PMID 28238834)
- the compound promotes the reaction [RORA protein binds to LRIT2 gene] (PMID 28238834)
- the compound promotes the reaction [RORA protein binds to LRMP gene] (PMID 28238834)
- the compound promotes the reaction [RORA protein binds to LRP10 gene] (PMID 28238834)
- the compound promotes the reaction [RORA protein binds to LRP12 gene] (PMID 28238834)
- the compound promotes the reaction [RORA protein binds to LRP3 gene] (PMID 28238834)
- the compound promotes the reaction [RORA protein binds to LRP5 gene] (PMID 28238834)
- the compound promotes the reaction [RORA protein binds to LRPPRC gene] (PMID 28238834)
- the compound promotes the reaction [RORA protein binds to LRR1 gene] (PMID 28238834)
- the compound promotes the reaction [RORA protein binds to LRRC1 gene] (PMID 28238834)
- the compound promotes the reaction [RORA protein binds to LRRC15 gene] (PMID 28238834)
- the compound promotes the reaction [RORA protein binds to LRRC18 gene] (PMID 28238834)
- the compound promotes the reaction [RORA protein binds to LRRC27 gene] (PMID 28238834)
- the compound promotes the reaction [RORA protein binds to LRRC2-AS1 gene] (PMID 28238834)
- the compound promotes the reaction [RORA protein binds to LRRC31 gene] (PMID 28238834)
- the compound promotes the reaction [RORA protein binds to LRRC32 gene] (PMID 28238834)
- the compound promotes the reaction [RORA protein binds to LRRC36 gene] (PMID 28238834)
- the compound promotes the reaction [RORA protein binds to LRRC38 gene] (PMID 28238834)
- the compound promotes the reaction [RORA protein binds to LRRC3B gene] (PMID 28238834)
- the compound promotes the reaction [RORA protein binds to LRRC4 gene] (PMID 28238834)
- the compound promotes the reaction [RORA protein binds to LRRC43 gene] (PMID 28238834)
- the compound promotes the reaction [RORA protein binds to LRRC46 gene] (PMID 28238834)
- the compound promotes the reaction [RORA protein binds to LRRC47 gene] (PMID 28238834)
- the compound promotes the reaction [RORA protein binds to LRRC51 gene] (PMID 28238834)
- the compound promotes the reaction [RORA protein binds to LRRC52 gene] (PMID 28238834)
- the compound promotes the reaction [RORA protein binds to LRRC55 gene] (PMID 28238834)
- the compound promotes the reaction [RORA protein binds to LRRC58 gene] (PMID 28238834)
- the compound promotes the reaction [RORA protein binds to LRRC59 gene] (PMID 28238834)
- the compound promotes the reaction [RORA protein binds to LRRC7 gene] (PMID 28238834)
- the compound promotes the reaction [RORA protein binds to LRRC8B gene] (PMID 28238834)
- the compound promotes the reaction [RORA protein binds to LRRFIP1 gene] (PMID 28238834)
- the compound promotes the reaction [RORA protein binds to LRRK2 gene] (PMID 28238834)
- the compound promotes the reaction [RORA protein binds to LRRN2 gene] (PMID 28238834)
- the compound promotes the reaction [RORA protein binds to LRRTM1 gene] (PMID 28238834)
- the compound promotes the reaction [RORA protein binds to LRRTM4 gene] (PMID 28238834)
- the compound promotes the reaction [RORA protein binds to LRTM1 gene] (PMID 28238834)
- the compound promotes the reaction [RORA protein binds to LSAMP gene] (PMID 28238834)
- the compound promotes the reaction [RORA protein binds to LSM11 gene] (PMID 28238834)
- the compound promotes the reaction [RORA protein binds to LSM14A gene] (PMID 28238834)
- the compound promotes the reaction [RORA protein binds to LSM3 gene] (PMID 28238834)
- the compound promotes the reaction [RORA protein binds to LSM6 gene] (PMID 28238834)
- the compound promotes the reaction [RORA protein binds to LSM7 gene] (PMID 28238834)
- the compound promotes the reaction [RORA protein binds to LSM8 gene] (PMID 28238834)
- the compound promotes the reaction [RORA protein binds to LSS gene] (PMID 28238834)
- the compound promotes the reaction [RORA protein binds to LTA gene] (PMID 28238834)
- the compound promotes the reaction [RORA protein binds to LTB4R gene] (PMID 28238834)
- the compound promotes the reaction [RORA protein binds to LTBP1 gene] (PMID 28238834)
- the compound promotes the reaction [RORA protein binds to LTBR gene] (PMID 28238834)
- the compound promotes the reaction [RORA protein binds to LTK gene] (PMID 28238834)
- the compound promotes the reaction [RORA protein binds to LTN1 gene] (PMID 28238834)
- the compound promotes the reaction [RORA protein binds to LTV1 gene] (PMID 28238834)
- the compound promotes the reaction [RORA protein binds to LUZP4 gene] (PMID 28238834)
- the compound promotes the reaction [RORA protein binds to LY6E gene] (PMID 28238834)
- the compound promotes the reaction [RORA protein binds to LY6G5C gene] (PMID 28238834)
- the compound promotes the reaction [RORA protein binds to LY6G6C gene] (PMID 28238834)
- the compound promotes the reaction [RORA protein binds to LY75 gene] (PMID 28238834)
- the compound promotes the reaction [RORA protein binds to LY9 gene] (PMID 28238834)
- the compound promotes the reaction [RORA protein binds to LYPD1 gene] (PMID 28238834)
- the compound promotes the reaction [RORA protein binds to LYPD4 gene] (PMID 28238834)
- the compound promotes the reaction [RORA protein binds to LYPD5 gene] (PMID 28238834)
- the compound promotes the reaction [RORA protein binds to LYPLA2 gene] (PMID 28238834)
- the compound promotes the reaction [RORA protein binds to LYPLAL1 gene] (PMID 28238834)
- the compound promotes the reaction [RORA protein binds to LYRM2 gene] (PMID 28238834)
- the compound promotes the reaction [RORA protein binds to LYSMD1 gene] (PMID 28238834)
- the compound promotes the reaction [RORA protein binds to LYSMD2 gene] (PMID 28238834)
- the compound promotes the reaction [RORA protein binds to LYSMD3 gene] (PMID 28238834)
- the compound promotes the reaction [RORA protein binds to LYST gene] (PMID 28238834)
- the compound promotes the reaction [RORA protein binds to LYZL1 gene] (PMID 28238834)
- the compound promotes the reaction [RORA protein binds to LYZL4 gene] (PMID 28238834)
- the compound promotes the reaction [RORA protein binds to LZTR1 gene] (PMID 28238834)
- the compound promotes the reaction [RORA protein binds to LZTS2 gene] (PMID 28238834)
- the compound promotes the reaction [RORA protein binds to M6PR gene] (PMID 28238834)
- the compound promotes the reaction [RORA protein binds to MAB21L1 gene] (PMID 28238834)
- the compound promotes the reaction [RORA protein binds to MACC1 gene] (PMID 28238834)
- the compound promotes the reaction [RORA protein binds to MACF1 gene] (PMID 28238834)
- the compound promotes the reaction [RORA protein binds to MACROH2A1 gene] (PMID 28238834)
- the compound promotes the reaction [RORA protein binds to MAD2L2 gene] (PMID 28238834)
- the compound promotes the reaction [RORA protein binds to MAEL gene] (PMID 28238834)
- the compound promotes the reaction [RORA protein binds to MAF1 gene] (PMID 28238834)
- the compound promotes the reaction [RORA protein binds to MAFG gene] (PMID 28238834)
- the compound promotes the reaction [RORA protein binds to MAGEA1 gene] (PMID 28238834)
- the compound promotes the reaction [RORA protein binds to MAGEA10 gene] (PMID 28238834)
- the compound promotes the reaction [RORA protein binds to MAGEA11 gene] (PMID 28238834)
- the compound promotes the reaction [RORA protein binds to MAGEA6 gene] (PMID 28238834)
- the compound promotes the reaction [RORA protein binds to MAGEA8 gene] (PMID 28238834)
- the compound promotes the reaction [RORA protein binds to MAGEB1 gene] (PMID 28238834)
- the compound promotes the reaction [RORA protein binds to MAGEB10 gene] (PMID 28238834)
- the compound promotes the reaction [RORA protein binds to MAGEB3 gene] (PMID 28238834)
- the compound promotes the reaction [RORA protein binds to MAGEB4 gene] (PMID 28238834)
- the compound promotes the reaction [RORA protein binds to MAGEB6 gene] (PMID 28238834)
- the compound promotes the reaction [RORA protein binds to MAGEC1 gene] (PMID 28238834)
- the compound promotes the reaction [RORA protein binds to MAGED2 gene] (PMID 28238834)
- the compound promotes the reaction [RORA protein binds to MAGEE1 gene] (PMID 28238834)
- the compound promotes the reaction [RORA protein binds to MAGEF1 gene] (PMID 28238834)
- the compound promotes the reaction [RORA protein binds to MAGI2 gene] (PMID 28238834)
- the compound promotes the reaction [RORA protein binds to MAGI3 gene] (PMID 28238834)
- the compound promotes the reaction [RORA protein binds to MAL2 gene] (PMID 28238834)
- the compound promotes the reaction [RORA protein binds to MALAT1 gene] (PMID 28238834)
- the compound promotes the reaction [RORA protein binds to MALL gene] (PMID 28238834)
- the compound promotes the reaction [RORA protein binds to MAMDC2 gene] (PMID 28238834)
- the compound promotes the reaction [RORA protein binds to MAN1A1 gene] (PMID 28238834)
- the compound promotes the reaction [RORA protein binds to MAN1A2 gene] (PMID 28238834)
- the compound promotes the reaction [RORA protein binds to MAN1B1 gene] (PMID 28238834)
- the compound promotes the reaction [RORA protein binds to MAN2A1 gene] (PMID 28238834)
- the compound promotes the reaction [RORA protein binds to MAN2A2 gene] (PMID 28238834)
- the compound promotes the reaction [RORA protein binds to MAOA gene] (PMID 28238834)
- the compound promotes the reaction [RORA protein binds to MAOB gene] (PMID 28238834)
- the compound promotes the reaction [RORA protein binds to MAP1B gene] (PMID 28238834)
- the compound promotes the reaction [RORA protein binds to MAP1LC3A gene] (PMID 28238834)
- the compound promotes the reaction [RORA protein binds to MAP1LC3B gene] (PMID 28238834)
- the compound promotes the reaction [RORA protein binds to MAP1S gene] (PMID 28238834)
- the compound promotes the reaction [RORA protein binds to MAP2 gene] (PMID 28238834)
- the compound promotes the reaction [RORA protein binds to MAP2K5 gene] (PMID 28238834)
- the compound promotes the reaction [RORA protein binds to MAP2K6 gene] (PMID 28238834)
- the compound promotes the reaction [RORA protein binds to MAP2K7 gene] (PMID 28238834)
- the compound promotes the reaction [RORA protein binds to MAP3K1 gene] (PMID 28238834)
- the compound promotes the reaction [RORA protein binds to MAP3K14 gene] (PMID 28238834)
- the compound promotes the reaction [RORA protein binds to MAP3K15 gene] (PMID 28238834)
- the compound promotes the reaction [RORA protein binds to MAP3K19 gene] (PMID 28238834)
- the compound promotes the reaction [RORA protein binds to MAP3K2 gene] (PMID 28238834)
- the compound promotes the reaction [RORA protein binds to MAP3K4 gene] (PMID 28238834)
- the compound promotes the reaction [RORA protein binds to MAP3K7 gene] (PMID 28238834)
- the compound promotes the reaction [RORA protein binds to MAP3K8 gene] (PMID 28238834)
- the compound promotes the reaction [RORA protein binds to MAP4K1 gene] (PMID 28238834)
- the compound promotes the reaction [RORA protein binds to MAP7 gene] (PMID 28238834)
- the compound promotes the reaction [RORA protein binds to MAP7D1 gene] (PMID 28238834)
- the compound promotes the reaction [RORA protein binds to MAPDA gene] (PMID 28238834)
- the compound promotes the reaction [RORA protein binds to MAPK10 gene] (PMID 28238834)
- the compound promotes the reaction [RORA protein binds to MAPK14 gene] (PMID 28238834)
- the compound promotes the reaction [RORA protein binds to MAPK8IP2 gene] (PMID 28238834)
- the compound promotes the reaction [RORA protein binds to MAPK8IP3 gene] (PMID 28238834)
- the compound promotes the reaction [RORA protein binds to MAPK9 gene] (PMID 28238834)
- the compound promotes the reaction [RORA protein binds to MAPKAPK2 gene] (PMID 28238834)
- the compound promotes the reaction [RORA protein binds to MAPKAPK5 gene] (PMID 28238834)
- the compound promotes the reaction [RORA protein binds to MAPKBP1 gene] (PMID 28238834)
- the compound promotes the reaction [RORA protein binds to MAPRE2 gene] (PMID 28238834)
- the compound promotes the reaction [RORA protein binds to MAPRE3 gene] (PMID 28238834)
- the compound promotes the reaction [RORA protein binds to MAPT gene] (PMID 28238834)
- the compound promotes the reaction [RORA protein binds to MARCHF1 gene] (PMID 28238834)
- the compound promotes the reaction [RORA protein binds to MARCHF4 gene] (PMID 28238834)
- the compound promotes the reaction [RORA protein binds to MARCHF6 gene] (PMID 28238834)
- the compound promotes the reaction [RORA protein binds to MARCHF8 gene] (PMID 28238834)
- the compound promotes the reaction [RORA protein binds to MARCKS gene] (PMID 28238834)
- the compound promotes the reaction [RORA protein binds to MARCO gene] (PMID 28238834)
- the compound promotes the reaction [RORA protein binds to MARF1 gene] (PMID 28238834)
- the compound promotes the reaction [RORA protein binds to MARK1 gene] (PMID 28238834)
- the compound promotes the reaction [RORA protein binds to MARK2 gene] (PMID 28238834)
- the compound promotes the reaction [RORA protein binds to MARVELD1 gene] (PMID 28238834)
- the compound promotes the reaction [RORA protein binds to MASP2 gene] (PMID 28238834)
- the compound promotes the reaction [RORA protein binds to MAST2 gene] (PMID 28238834)
- the compound promotes the reaction [RORA protein binds to MAST3 gene] (PMID 28238834)
- the compound promotes the reaction [RORA protein binds to MAST4 gene] (PMID 28238834)
- the compound promotes the reaction [RORA protein binds to MAT2B gene] (PMID 28238834)
- the compound promotes the reaction [RORA protein binds to MATN1 gene] (PMID 28238834)
- the compound promotes the reaction [RORA protein binds to MATN2 gene] (PMID 28238834)
- the compound promotes the reaction [RORA protein binds to MAZ gene] (PMID 28238834)
- the compound promotes the reaction [RORA protein binds to MB gene] (PMID 28238834)
- the compound promotes the reaction [RORA protein binds to MBD3L2 gene] (PMID 28238834)
- the compound promotes the reaction [RORA protein binds to MBD5 gene] (PMID 28238834)
- the compound promotes the reaction [RORA protein binds to MBL2 gene] (PMID 28238834)
- the compound promotes the reaction [RORA protein binds to MBNL2 gene] (PMID 28238834)
- the compound promotes the reaction [RORA protein binds to MBNL3 gene] (PMID 28238834)
- the compound promotes the reaction [RORA protein binds to MBOAT1 gene] (PMID 28238834)
- the compound promotes the reaction [RORA protein binds to MC2R gene] (PMID 28238834)
- the compound promotes the reaction [RORA protein binds to MC5R gene] (PMID 28238834)
- the compound promotes the reaction [RORA protein binds to MCAM gene] (PMID 28238834)
- the compound promotes the reaction [RORA protein binds to MCC gene] (PMID 28238834)
- the compound promotes the reaction [RORA protein binds to MCF2 gene] (PMID 28238834)
- the compound promotes the reaction [RORA protein binds to MCF2L gene] (PMID 28238834)
- the compound promotes the reaction [RORA protein binds to MCFD2 gene] (PMID 28238834)
- the compound promotes the reaction [RORA protein binds to MCHR2 gene] (PMID 28238834)
- the compound promotes the reaction [RORA protein binds to MCL1 gene] (PMID 28238834)
- the compound promotes the reaction [RORA protein binds to MCM10 gene] (PMID 28238834)
- the compound promotes the reaction [RORA protein binds to MCM3 gene] (PMID 28238834)
- the compound promotes the reaction [RORA protein binds to MCM3AP-AS1 gene] (PMID 28238834)
- the compound promotes the reaction [RORA protein binds to MCM8 gene] (PMID 28238834)
- the compound promotes the reaction [RORA protein binds to MCOLN3 gene] (PMID 28238834)
- the compound promotes the reaction [RORA protein binds to MCPH1 gene] (PMID 28238834)
- the compound promotes the reaction [RORA protein binds to MCRS1 gene] (PMID 28238834)
- the compound promotes the reaction [RORA protein binds to MCTP2 gene] (PMID 28238834)
- the compound promotes the reaction [RORA protein binds to MDGA1 gene] (PMID 28238834)
- the compound promotes the reaction [RORA protein binds to MDGA2 gene] (PMID 28238834)
- the compound promotes the reaction [RORA protein binds to MDH1B gene] (PMID 28238834)
- the compound promotes the reaction [RORA protein binds to MDM4 gene] (PMID 28238834)
- the compound promotes the reaction [RORA protein binds to MDP1 gene] (PMID 28238834)
- the compound promotes the reaction [RORA protein binds to ME3 gene] (PMID 28238834)
- the compound promotes the reaction [RORA protein binds to MECP2 gene] (PMID 28238834)
- the compound promotes the reaction [RORA protein binds to MED10 gene] (PMID 28238834)
- the compound promotes the reaction [RORA protein binds to MED12 gene] (PMID 28238834)
- the compound promotes the reaction [RORA protein binds to MED16 gene] (PMID 28238834)
- the compound promotes the reaction [RORA protein binds to MED20 gene] (PMID 28238834)
- the compound promotes the reaction [RORA protein binds to MED25 gene] (PMID 28238834)
- the compound promotes the reaction [RORA protein binds to MED27 gene] (PMID 28238834)
- the compound promotes the reaction [RORA protein binds to MED29 gene] (PMID 28238834)
- the compound promotes the reaction [RORA protein binds to MED30 gene] (PMID 28238834)
- the compound promotes the reaction [RORA protein binds to MED6 gene] (PMID 28238834)
- the compound promotes the reaction [RORA protein binds to MED7 gene] (PMID 28238834)
- the compound promotes the reaction [RORA protein binds to MEF2A gene] (PMID 28238834)
- the compound promotes the reaction [RORA protein binds to MEF2C gene] (PMID 28238834)
- the compound promotes the reaction [RORA protein binds to MEF2D gene] (PMID 28238834)
- the compound promotes the reaction [RORA protein binds to MEG3 gene] (PMID 28238834)
- the compound promotes the reaction [RORA protein binds to MEGF8 gene] (PMID 28238834)
- the compound promotes the reaction [RORA protein binds to MEIS2 gene] (PMID 28238834)
- the compound promotes the reaction [RORA protein binds to MEOX1 gene] (PMID 28238834)
- the compound promotes the reaction [RORA protein binds to MEP1A gene] (PMID 28238834)
- the compound promotes the reaction [RORA protein binds to MEP1B gene] (PMID 28238834)
- the compound promotes the reaction [RORA protein binds to MERTK gene] (PMID 28238834)
- the compound promotes the reaction [RORA protein binds to MEST gene] (PMID 28238834)
- the compound promotes the reaction [RORA protein binds to MET gene] (PMID 28238834)
- the compound promotes the reaction [RORA protein binds to METAP1 gene] (PMID 28238834)
- the compound promotes the reaction [RORA protein binds to METAP1D gene] (PMID 28238834)
- the compound promotes the reaction [RORA protein binds to METTL16 gene] (PMID 28238834)
- the compound promotes the reaction [RORA protein binds to METTL2A gene] (PMID 28238834)
- the compound promotes the reaction [RORA protein binds to METTL2B gene] (PMID 28238834)
- the compound promotes the reaction [RORA protein binds to MEX3B gene] (PMID 28238834)
- the compound promotes the reaction [RORA protein binds to MEX3C gene] (PMID 28238834)
- the compound promotes the reaction [RORA protein binds to MFAP1 gene] (PMID 28238834)
- the compound promotes the reaction [RORA protein binds to MFAP3 gene] (PMID 28238834)
- the compound promotes the reaction [RORA protein binds to MFN1 gene] (PMID 28238834)
- the compound promotes the reaction [RORA protein binds to MFSD1 gene] (PMID 28238834)
- the compound promotes the reaction [RORA protein binds to MGA gene] (PMID 28238834)
- the compound promotes the reaction [RORA protein binds to MGAT5B gene] (PMID 28238834)
- the compound promotes the reaction [RORA protein binds to MGEA5 gene] (PMID 28238834)
- the compound promotes the reaction [RORA protein binds to MGP gene] (PMID 28238834)
- the compound promotes the reaction [RORA protein binds to MGST3 gene] (PMID 28238834)
- the compound promotes the reaction [RORA protein binds to MIA2 gene] (PMID 28238834)
- the compound promotes the reaction [RORA protein binds to MIB2 gene] (PMID 28238834)
- the compound promotes the reaction [RORA protein binds to MICAL2 gene] (PMID 28238834)
- the compound promotes the reaction [RORA protein binds to MICALL1 gene] (PMID 28238834)
- the compound promotes the reaction [RORA protein binds to MICU2 gene] (PMID 28238834)
- the compound promotes the reaction [RORA protein binds to MICU3 gene] (PMID 28238834)
- the compound promotes the reaction [RORA protein binds to MIF gene] (PMID 28238834)
- the compound promotes the reaction [RORA protein binds to MINA gene] (PMID 28238834)
- the compound promotes the reaction [RORA protein binds to MINK1 gene] (PMID 28238834)
- the compound promotes the reaction [RORA protein binds to MINPP1 gene] (PMID 28238834)
- the compound promotes the reaction [RORA protein binds to MIST gene] (PMID 28238834)
- the compound promotes the reaction [RORA protein binds to MITF gene] (PMID 28238834)
- the compound promotes the reaction [RORA protein binds to MKKS gene] (PMID 28238834)
- the compound promotes the reaction [RORA protein binds to MKL1 gene] (PMID 28238834)
- the compound promotes the reaction [RORA protein binds to MKLN1 gene] (PMID 28238834)
- the compound promotes the reaction [RORA protein binds to MKNK1 gene] (PMID 28238834)
- the compound promotes the reaction [RORA protein binds to MKRN3 gene] (PMID 28238834)
- the compound promotes the reaction [RORA protein binds to MKS1 gene] (PMID 28238834)
- the compound promotes the reaction [RORA protein binds to MLH1 gene] (PMID 28238834)
- the compound promotes the reaction [RORA protein binds to MLH3 gene] (PMID 28238834)
- the compound promotes the reaction [RORA protein binds to MLN gene] (PMID 28238834)
- the compound promotes the reaction [RORA protein binds to MLPH gene] (PMID 28238834)
- the compound promotes the reaction [RORA protein binds to MLXIP gene] (PMID 28238834)
- the compound promotes the reaction [RORA protein binds to MLXIPL gene] (PMID 28238834)
- the compound promotes the reaction [RORA protein binds to MMACHC gene] (PMID 28238834)
- the compound promotes the reaction [RORA protein binds to MMD2 gene] (PMID 28238834)
- the compound promotes the reaction [RORA protein binds to MME gene] (PMID 28238834)
- the compound promotes the reaction [RORA protein binds to MMP1 gene] (PMID 28238834)
- the compound promotes the reaction [RORA protein binds to MMP10 gene] (PMID 28238834)
- the compound promotes the reaction [RORA protein binds to MMP12 gene] (PMID 28238834)
- the compound promotes the reaction [RORA protein binds to MMP13 gene] (PMID 28238834)
- the compound promotes the reaction [RORA protein binds to MMP14 gene] (PMID 28238834)
- the compound promotes the reaction [RORA protein binds to MMP2 gene] (PMID 28238834)
- the compound promotes the reaction [RORA protein binds to MMP3 gene] (PMID 28238834)
- the compound promotes the reaction [RORA protein binds to MMP8 gene] (PMID 28238834)
- the compound promotes the reaction [RORA protein binds to MMRN1 gene] (PMID 28238834)
- the compound promotes the reaction [RORA protein binds to MMUT gene] (PMID 28238834)
- the compound promotes the reaction [RORA protein binds to MNAT1 gene] (PMID 28238834)
- the compound promotes the reaction [RORA protein binds to MND1 gene] (PMID 28238834)
- the compound promotes the reaction [RORA protein binds to MNS1 gene] (PMID 28238834)
- the compound promotes the reaction [RORA protein binds to MOAP1 gene] (PMID 28238834)
- the compound promotes the reaction [RORA protein binds to MOB4 gene] (PMID 28238834)
- the compound promotes the reaction [RORA protein binds to MOBP gene] (PMID 28238834)
- the compound promotes the reaction [RORA protein binds to MOCS1 gene] (PMID 28238834)
- the compound promotes the reaction [RORA protein binds to MOGAT2 gene] (PMID 28238834)
- the compound promotes the reaction [RORA protein binds to MON1B gene] (PMID 28238834)
- the compound promotes the reaction [RORA protein binds to MON2 gene] (PMID 28238834)
- the compound promotes the reaction [RORA protein binds to MORC1 gene] (PMID 28238834)
- the compound promotes the reaction [RORA protein binds to MORN2 gene] (PMID 28238834)
- the compound promotes the reaction [RORA protein binds to MORN3 gene] (PMID 28238834)
- the compound promotes the reaction [RORA protein binds to MOV10 gene] (PMID 28238834)
- the compound promotes the reaction [RORA protein binds to MOXD1 gene] (PMID 28238834)
- the compound promotes the reaction [RORA protein binds to MPC1 gene] (PMID 28238834)
- the compound promotes the reaction [RORA protein binds to MPDZ gene] (PMID 28238834)
- the compound promotes the reaction [RORA protein binds to MPEG1 gene] (PMID 28238834)
- the compound promotes the reaction [RORA protein binds to MPHOSPH6 gene] (PMID 28238834)
- the compound promotes the reaction [RORA protein binds to MPL gene] (PMID 28238834)
- the compound promotes the reaction [RORA protein binds to MPO gene] (PMID 28238834)
- the compound promotes the reaction [RORA protein binds to MPP2 gene] (PMID 28238834)

Compound: CGP 52608 (MeSH C092451)
